MUTYH
Organism: Homo sapiens
Identifier: Q9UIF7
Protein name: Adenine DNA glycosylase

Regulation collected from pathway and interaction resources:
1. HUS1+RAD1+RAD9A complex activates MUTYH [SPIKE; PMID 18259689]
2. Small molecules without a cited paper, each acts on MUTYH: 3385 [CancerDrugsDB]
3. Binding partners, no direction known: LRSAM1 [HPRD, SPIKE; PMID 16169070, 16713569]; MSH2+MSH6 [SPIKE; PMID 11801590]; PCNA [BioGRID, ELM, HPRD, SPIKE; PMID 26377631, 11092888, 16189514, 19153658]; RPA1 [HPRD, SPIKE; PMID 11092888]

Intercellular roles and location: intracellular